A compound

## Properties
- Formula: C28H40N7O18P3S
- Exact mass: 887.1363
- Mol weight: 887.64

## Reactions
- Benzoyl-CoA + NADPH + H+ + Oxygen <=> this compound + NADP+ + H2O (R09555, EC 1.14.13.208)
- this compound + 2 H2O <=> 3,4-Didehydroadipyl-CoA semialdehyde + Formate (R09556, EC 4.1.2.44)

## Pathways
- Benzoate degradation (map00362)
- Microbial metabolism in diverse environments (map01120)

This compound is 2,3-Epoxy-2,3-dihydrobenzoyl-CoA.
KEGG compound C19684

## Cross-references
- PubChem: 135626152
